Organism: Staphylococcus aureus (strain JH1)

Sub-pathway: L-seryl-tRNA(Sec) from L-serine and tRNA(Sec)
Step 1 of 1: Serine--tRNA ligase, gene serS (SaurJH1_0009), UniProt A6TXF9, EC 6.1.1.11
  tRNA(Ser) + L-serine + ATP = L-seryl-tRNA(Ser) + AMP + diphosphate + H(+) [RHEA:12292]
  tRNA(Sec) + L-serine + ATP = L-seryl-tRNA(Sec) + AMP + diphosphate + H(+) [RHEA:42580]
  Location: Cytoplasm
  Evidence for the pathway: by sequence model

Pathway: selenocysteinyl-tRNA(Sec) biosynthesis (aminoacyl-trna biosynthesis) in Staphylococcus aureus (strain JH1).
